Mmr1p function in mitochondrial inheritance
GO-CAM causal activity model. Organism: Saccharomyces cerevisiae S288C.

Activities:
1. phospholipid binding, enabled by MMR1 [direct assay: PMID 30044712]
   occurs in: cellular bud [PMID 13679573]
   part of: mitochondrion inheritance [PMID 15201867, PMID 18245340]

Gene products: MMR1